CLCA1 on mucus production
Calcium-activated chloride channel regulator 1 (CLCA1): More than a regulator of chloride transport and mucus production. Cong-Lin Liu, et al. World Allergy Organ J. 2019 Nov;12(11):100077. PMC6909348, F2

CLCA1 on mucus production. Th2 cytokine IL-13 binds to the IL-13 receptor and leads to increased expression of CLCA1 via the STAT6/SPDEF signaling/transcription pathway. The 110-kDa full-length CLCA1 translational product in the endoplasmic reticulum undergoes self-cleavage by releasing the 35-kDa COOH-terminal fragment and allowing the 75~90-kDa NH2-terminal protein to bind to a putative yet undefined receptor on the airway epithelial cell surface, followed by activation of the MAPK13 signaling pathway and mucin gene expression

Automatic matches of the figure's words to Homo sapiens gene names (unchecked): STAT6, SPDEF, CLCA1, MUC5AC
